Organism: Pseudomonas aeruginosa PAO1
Location: Cytoplasmic
General function: regulation of DNA repair

Gene Ontology
Process: regulation of DNA repair

Protein: conserved hypothetical protein (PA3616); also called recX